Pathway figure: FBW7 suppression leads to SOX9 stabilization and increased malignancy in medulloblastoma
Paper: FBW7 suppression leads to SOX9 stabilization and increased malignancy in medulloblastoma. Aldwin Suryo Rahmanto, et al. EMBO J. 2016 Oct 17;35(20):2192-2212. PMC5069553, Figure 8
Possible Homo sapiens genes, matched automatically to the figure's text: PIK3R4, PIK3CA, PIK3CB, PIK3CG, PIK3R5, AKT2, AKT3, PIK3CD, PIK3R6, PIK3R3, SOX9, GSK3A, AKT1, FBXW7

Caption: SCFFBW7α together with GSK3 regulate SOX9 protein levels through the ubiquitin–proteasome system. FBW7α mutations, or transcriptional downregulation, lead to stabilization of SOX9 protein and SOX9‐driven EMT‐like reprogramming, migration and drug resistance in medulloblastoma. Small‐molecule inhibitors of the PI3K/mTOR pathway can be used to stimulate GSK3/FBW7α‐mediated SOX9 turnover and may provide a novel strategy to target SOX9‐driven medulloblastoma.
